cupric chloride (part 1 of 2)
Homo sapiens, Comparative Toxicogenomics Database, MeSH C029892

Cupric chloride results in increased expression of mRNA:
- ABCC2, ABCC3, ABLIM3, ABR, ACTN1, ADAMTS6, AIFM2, AKAP12, AKR1B1, AKR1B10, AKR1C1, AKR1C2, AKR1C3, AKR1C7P, AKT1, AKT3, ALAS1, ALYREF, AMIGO2, AMOTL1, AMOTL2, AMPD3, ANGPTL4, ANTXR2, ANXA10, ANXA5, AOX1, APCDD1L-DT, AQP9, AREG, ARHGAP27, ARHGDIA, ARHGEF1, ARMC5, BMAL2, ASAP2, ASPH, ATAD3A, ATAD3B, ATP1B1, AVEN, AXIN1, B3GNT2, B4GALNT1, BAMBI, BICD2, BMP6, BTG3, C11orf24, CAVIN1, CBX6, CCL20, CCN2, CCND1, CCNE1, CD55, CD83, CDAN1, CDC42BPA, CDCA4, CDK5RAP2, CDK6, CDK8, CDKN1A, CEBPB, CES1, CES1P1, CES1P2, CHAF1A, CHPF2, CHRNA9, CHST2, CKAP4, CLCF1, CLDN1, CLEC2B, CLPTM1L, CLSPN, COA6, COL8A1, COPS8, CSF3, CSK, CSNK1G2, CSRNP1, CTSB, CTSL, CXCL3, CXCL5, CYP4F11, CYYR1-AS1, DAPK3, DDX54, DEPP1, DGKZ, DHX16, DNAJB9, DNER, DNM2, DOHH, DPYSL3, DRAP1, DTL, DUS1L, DUSP4, DUSP5, DUSP6, DYNLL2, E2F1, ECM1, EFNB2, EGR1, EHBP1L1, EHD1, ELK3, ELL2, ENC1, EPGN, EPHB2, EPHX1, EPN1, EPS8, ERCC1, ERCC6, EREG, ETV4, F3, FADS3, FAM110C, SIRAL1, SACK1G, FAM89A, FBXO5, FCMR, FERMT1, FGF2, FLI1, FMN2, FN1, FOSL1, FOXC2, FOXP4, FSTL3, FTH1, FTH1P11, FTH1P12, FTH1P2, FTH1P20, FTH1P23, FTH1P7 (PMID 38568856)
- FTH1P8, FTL, FTLP3, FURIN, FUS, FXR2, GAS2L1, GATAD2A, GCNT1, GDA, GFPT1, GFPT2, GK, GLRX, GLRX2, GMNN, GNG11, GPAT3, GPC1, GPR4, GPRIN1, GSN, H4C3, HABP4, HBEGF, HDGFL2, HGS, HIP1R, HJURP, HKDC1, HMGA2, HMGA2-AS1, HNRNPA0, HOMER3, HS3ST3A1, HS3ST3B1, HSD11B1, HSD17B1, HSD17B2, HTATIP2, IER3, IFRD1, IL13RA2, IL1A, IL1B, IL33R, IL24, IL27RA, INHBA, INSC, IRAK1, IRAK2, IRF2BP1, IRX4, ITGA2, ITGA3, ITGA5, JHY, JUNB, KCNJ15, KDM5C, KIF18B, KIF1C, KLC2, KLF16, KLF4, KLF6, KLHL21, KPNA4, KRT14, KRT16, KRT17, KRT5, KRT6A, KRT6B, KYNU, LAMA3, LAMB3, LAMC2, LAMP1, LCE3D, LEF1, LIF, LIMK1, LINC00707, LINC01940, LINC02015, LINC02742, LMNA, LRFN4, LRP10, LRP8, LRRC59, LRWD1, LUCAT1, LY6K, LYAR, MACIR, MAFF, MALAT1, MAP1B, MAP2, MAP2K1, MAP2K7, MAP3K11, MAP3K20, MAP4K4, MAP7D1, MARS2, MCL1, MCM8, MDFI, MEGF9, MET, METTL9, MFHAS1, MGAT1, MGLL, MID1IP1, MIDN, MLPH, MMP14, MPRIP, MST1R, MTA1, MTHFD2L, MXD1, MYBBP1A, MYOSLID, NACC1, NAMPT, NAV3, NBL1, NCS1, NEDD9, NFKB2, NIBAN2, NMRAL2P, NOP14-AS1, NPAS2, NQO1, NRCAM, NT5E, NUCB2, NUMBL, ODC1, OGFR, ORC6, OSBP2, OSBPL6 (PMID 38568856)
- OSGIN1, OSGIN2, PACC1, PANX1, PAQR4, PAQR5, PCDH7, PDLIM7, PELP1, PGD, PHF13, PHLDA1, PHLDA2, PHLDA3, PHRF1, PI3, PID1, PIM1, PIR, PKMYT1, PLAU, PLAUR, PLD5, PLEC, PLEK2, PLEKHG5, PLEKHN1, PLPP5, PLXNA2, PMEPA1, PNPLA6, POLRMT, POPDC3, PPDPF, PPM1F, PPP1R13L, PPP1R15A, PPP1R18, PPP2R2C, PPP6R1, PTGR1, PTMS, PTPN1, PTX3, PXDC1, QSOX1, RABEP2, RABL6, RANBP9, RAPH1, RAVER1, RDH10, RECQL4, REXO1, RFTN1, RGS20, RHOB, RNF175, RNF40, RPGR, RPS6KA4, RPSAP52, RPTOR, RRBP1, RRM2, RRS1, RTN4, RUSC2, S1PR3, SAMSN1, SART1, SAT1, SBF1, SCG5, SDC1, SDC4, SDCBP2, SDF2L1, SDR16C5, SEC24D, SEC61B, SEL1L3, SEPTIN9, SERPINB2, SERPINB5, SERPINE1, SERPINE2, SERTAD1, SF3A2, SFN, SGMS1, SH2D2A, SH3BGRL3, SH3GL1, SH3KBP1, SH3TC1, SHISA4, SLC10A3, SLC1A4, SLC20A1, SLC22A4, SLC26A2, SLC35G2, SLC38A10, SLC39A13, SLC6A6, SLC7A11, SLC7A2, SLCO4A1, SMAGP, SMARCA4, SMOC1, SMPDL3A, SMTN, SNAI2, SNRNP70, SNRPD1, SOWAHC, SP8, SPCS3, SPHK1, SPP1, SPRY4, SQOR, SRGN, SRXN1, SSR3, STAT1, STC2, STEAP1, SYDE1, TCOF1, TDP2, TELO2, TEX30, TFPI2, TGFB1, THBD, THBS1, TIGD5, TIMP1, TIPARP, TLNRD1, TLR2, TM4SF1, TMEM132A, TMEM250, TMEM54, TNFRSF10A, TNFRSF12A (PMID 38568856)
- TNFRSF21, TNIP3, TOR4A, TP53I3, TPBG, TRIM16, TRIM16L, TSC22D1, TSPAN13, TSPAN5, TUBA4A, TUBB2A, TUBB4B, TUT7, TYRO3, UAP1, UBALD1, UBASH3B, UBE2T, UGDH, UGP2, UHRF1, UPP1, VASP, VEGFC, VPS37B, VSTM2L, WDR62, XBP1, ZBTB7A, ZC3H18, ZC3H3, ZDHHC18, ZFAND3, ZFP36, ZFP36L1, ZFP36L2, ZNF367, ZNF598, ZNF746, ZNF787, ZYX (PMID 38568856)
- ABCF3, ABHD4, ADRM1, ALDOA, ANKRD1, BAG3, BID, BLVRB, CCN1, CHORDC1, CKS2, CLCN6, CLDND1, CRYAB, DDIT3, DKK1, DMD, DNAJB1, DUSP1, ELOVL1, FAM219A, FAM89B, FHL3, FKBP4, FOS, FTH1P5, GABARAPL3, GABRE, GADD45A, GCLC, GCLM, GLA, GTPBP6, HMOX1, HSP90AA1, HSPA1B, HSPA6, HSPB1, IER2, IER5, IFIT1, IGHMBP2, IKBKG, IRS2, JUN, KDM2A, KDM3A, MAD2L1BP, MAFG, MAGEA2, MAP1LC3B, MED15, MLLT11, MRPL4, MSRB1, MT1A, MT1B, MT1E, MT1F, MT1L, MT1X, MT2A, NCF2, NUP107, PALLD, POMP, PRDX1, PSMB2, PSMB3, PSMB7, PSMC1, PSMC4, PSMD1, PSMD11, PSMD13, PSMD14, PSMD2, QKI, RRAD, SBDS, SDF2, SELENOK, SIRT7, SPSB1, SQSTM1, TAF7L, TALDO1, TKT, TRAF5, TRIB3, TXN, TXNL1, TXNRD1, UBC, UBR5, UFD1, UNKL, UTP11, ZNF12, ZNRD2 (PMID 17211630)
- CYBC1, KCNIP1, NUDT5, PFKP (PMID 34921933)
- CP, SLC2A1, VEGFA (PMID 15741220)
- CXCL8 (PMID 12865660)
- MT1G (PMID 32870474)
- PGR (PMID 12746304)
- PMAIP1 (PMID 20713136)
- SLC30A1 (PMID 24343273)

Cupric chloride results in decreased expression of mRNA:
- ABCA6, ACACA, ACSF2, ACSL1, ADA, ADD3, ADGRG3, ADH1B, ADSS1, AGPAT4, AHNAK2, ALDH3B1, ALDOC, ALOX15B, ANGPT1, ANKZF1, ANXA8L1, AP1M2, APBB3, AQP3, ARHGEF16, ARID5B, ARL4D, ARRDC2, ARRDC3-AS1, ASS1, ATOH8, ATP8B3, B4GALT5, BAG1, BDKRB2, BKGD, BNIP3L, BTBD2, BTG1, BTG2, C11orf86, C1QTNF1, C1R, C1S, C20orf96, C3, CA2, CA9, CACNA2D3, CADM3, CALCOCO1, CAMK2B, CAMK2N1, CAVIN2, CBLC, CCDC33, CCDC69, CCN5, CCND2, CD14, CD24, CD70, CD9, CDH1, CDH3, CDK18, CDK5RAP3, CDKN1C, CEBPD, CFH, CHD3, CIITA, CKB, CLCA2, CLDN7, CLIC3, CLK4, CLSTN3, CLUHP3, CPNE1, CPS1, CPVL, CRAT, CRTC1, CSF1, CTSD, CTSH, CUL4B, CXADR, CYB5A, CYBRD1, CYP4B1, CYP4X1, DANCR, DAPK2, DCAF6, DCN, DDIT4, DDR1, DHCR24, DHRS3, DKK1, DLG5, DLK2, DMKN, DSG3, DSP, EBF1, ECH1, EDN2, EFEMP1, EFNA1, EHF, ELF3, EPB41L4A, EPB41L4A-DT, EPCAM, EPHB3, EPS8L2, ESRP1, ETNK2, F11R, F2R, FADS2, FAM20C, MIMS2, ATOSA, FAT2, FBLN1, FBXO2, FBXO32, FDPS, FGFBP1, FGL1, FIBIN, FKBP5, FLOT1, FOSL2, FOXO1, FUCA1, FYB1, GABARAP, GALNT15, GBP2, GGT5, GM2A, GMPR, GPC6, GRAMD2A, GREB1, GRINA, GSEC, H1-0, H2AC6 (PMID 38568856)
- HCFC1R1, HDAC5, HOOK2, HOXA4, HOXA5, HR, ID1, ID2, ID3, IDH1, IFI16, IFI44L, IFITM1, IFITM2, IFITM3, IFNGR1, IGFBP6, IGFL2-AS1, IL20RB, IMPDH2, ING4, INPP5D, INSIG1, IP6K3, IRF6, IRX3, ISOC2, ITGB4, JUP, KCNIP3, KRT14, KRT15, KRT8, LAMA5, LAPTM5, LCN2, LETMD1, LGALS3BP, LINC01503, LIPA, LOX, LOXL2, LPIN1, LPIN3, LRATD2, LRP1, LSS, LTA4H, LTF, LXN, LYPD3, MAL2, MAOA, MAP3K5, MARCKS, MCC, MCM3AP-AS1, MEGF6, TMT1A, MFGE8, MINDY1, MIR205HG, MIR210HG, MME, MMP28, MOSPD3, MPI, MSLN, MT1X, MUC1, MVP, MXD4, MYBPC1, NARF, NCOA7, NECTIN4, NEURL1B, NFIL3, NIPSNAP1, NPR3, NRIP1, NRP2, NUP210, ORAI3, P3H2, PAK3, PAK6, PAPLN, PBXIP1, PC, PCDH9, PDCD4, PDE7B, PDK2, PDK4, PDZK1IP1, PEX11A, PFKFB4, PIK3C2B, PIK3R3, PIM3, PLAC8, PLEKHA2, PLEKHA6, PLLP, PLXNB1, PNPLA3, PNRC1, PPL, PPOX, PRKAG2-AS1, PRR15L, PRSS8, PRXL2A, PTGES, PTGFR, PTPRK, PXYLP1, RAB25, RARRES1, RASL11A, RERG, RHOV, RIPK4, RNF145, RORC, ROS1, RSRP1, S100A14, S100A4, S100P, SAA1, SAA2, SAT2, SCNN1A, SCNN1B, SCNN1G, SELENBP1, SERINC2, SERPINA5, SERPINB13, SERPINB4, SFRP1, SHMT1, SLC16A14, SLC16A4, SLC16A5, SLC25A23, SLC43A2, SLC44A2 (PMID 38568856)
- SLC44A5, SLC67A1, SLCO2A1, SLFN5, SMAD6, SMOX, SNAI1, SNCAIP, SNCG, SNHG4, SORBS2, SORT1, SPTSSA, SRGAP3, SSBP2, ST3GAL4, STAC2, STAT2, STC1, STRA6, SULF1, SULT1E1, SUSD2, SVEP1, SYBU, SYNE2, SYNPO, SYT8, SYTL1, TACC2, TACSTD2, TAPBPL, TBC1D8, TCEA2, TENT5B, TFCP2L1, TFPI, TGM1, TGM5, TIMP3, TINAGL1, TJP3, TLE6, TM7SF2, TNFAIP2, TNFAIP6, TNFSF14, TNNI2, TNS3, TOB1, TP53, TPM1, TRAFD1, TRIM29, TRIM31, TSC22D3, TSPAN1, TST, TUBA3D, TXNIP, UNC5B, UNC93B1, VASN, VAV3, VCAN, VSIR, WDR54, WFDC21P, YPEL3, ZBED3, ZBTB16, ZFAS1, ZNF292, ZNF581 (PMID 38568856)
- AASDHPPT, AHSG, ANPEP, RHOB, CD63, COMMD1, COMMD10, COMMD2, COMMD3, COMMD4, COMMD5, COMMD6, COMMD7, COMMD8, CYFIP2, EML4, FMO5, GLUD1, NFIX, PAQR8, PCM1, PDZK1, PEG10, PHYHIP, PITPNC1, PTPRO, SELENOP, SLC13A3, SORBS1, ST6GAL1, STAU1, TMED2 (PMID 17211630)
- ACAT2, ACSS2, CLCN6, CSNK1G1, CYP51A1, DERL3, DHCR7, EBP, ELOVL6, ERG28, FASN, FDFT1, GPRC5C, H2BC21, HMGCR, HMGCS1, HSD17B7, IDI1, MVD, NEU1, PCYT2, SCD, SQLE, SREBF2, STARD4, TMEM97, UNC79, ZBTB5 (PMID 34921933)
- ESR1 (PMID 12746304)

Cupric chloride affects the expression of mRNA:
- CDC34, CDKN1A, CLCN7, COX16, EGR1, ELAC2, ENAM, FGFR1, FXYD2, GTPBP2, GYPE, ID2, KLF6, P3H4, RALGAPA1, RNF181, RPL32, RYBP, TFDP2, VPS13B, WDR74, ZNF197, ZSWIM6 (PMID 17211630)
- HSPA1A, MT2A (PMID 20945374)

Cupric chloride results in decreased activity of protein:
- ACHE, CAT, G6PD, GSR, SOD1 (PMID 32745495)
- ALKBH2, ALKBH3 (PMID 28926697)
- CASP3 (PMID 22954531)
- KIF5A (PMID 24853401)

Cupric chloride results in increased activity of protein:
- CASP3 (PMID 22954531)
- ESR1 (PMID 12746304)
- LOX (PMID 25044713)

Cupric chloride results in decreased expression of protein:
- COMMD1 (PMID 17211630)
- ESR1 (PMID 12746304)
- SLC31A1 (PMID 24800945)

Cupric chloride results in increased expression of protein:
- CXCL8 (PMID 29355601)
- HMOX1 (PMID 17211630)
- PGR (PMID 12746304)

Cupric chloride results in increased secretion of protein:
- IL1A, TNF (PMID 22954531)
- CXCL8 (PMID 12865660)

Cupric chloride affects the localization of protein:
- ATP7B (PMID 16799059)
- HIF1A (PMID 15741220)

Cupric chloride deficiency results in decreased expression of mRNA:
- MT1F, MT1X (PMID 17211630)

Cupric chloride results in decreased glutathionylation of protein:
- ATP7A (PMID 20566629)

Cupric chloride results in decreased hydroxylation of protein:
- HIF1A (PMID 19074761)

Cupric chloride results in increased stability of protein:
- HIF1A (PMID 15741220)

Cupric chloride affects the folding of protein:
- SNCA (PMID 11553618)

Interactions in context:
- Carnosine inhibits the reaction [cupric chloride results in decreased activity of ACHE protein] (PMID 32745495)
- ALB protein inhibits the reaction [cupric chloride results in decreased activity of PROC protein] (PMID 11820775)
- [Disulfiram co-treated with cupric chloride] results in decreased expression of AR protein (PMID 19789329)
- cupric chloride results in increased phosphorylation of and results in increased activity of ATM protein (PMID 16959548)
- ATOX1 protein results in decreased susceptibility to [cupric chloride results in increased abundance of Copper] (PMID 32278528)
- [cupric chloride results in increased abundance of Copper] which results in increased expression of ATOX1 mRNA (PMID 32278528)
- ATP7A protein results in decreased susceptibility to [cupric chloride results in increased abundance of Copper] (PMID 32278528)
- ATP7A protein results in decreased uptake of [cupric chloride results in increased abundance of Copper] (PMID 32278528)
- ATP7A protein results in increased transport of cupric chloride (PMID 17009961)
- cupric chloride inhibits the reaction [bathocuproine sulfonate inhibits the reaction [ATP7A protein results in increased activity of TYR protein]] (PMID 11092760)
- cupric chloride promotes the reaction [CLU protein binds to ATP7A protein] (PMID 21242307)
- ATP7B protein results in decreased susceptibility to cupric chloride (PMID 10728692)
- ATP7B protein results in decreased susceptibility to [cupric chloride results in increased abundance of Copper] (PMID 32278528)
- ATP7B protein results in increased uptake of [cupric chloride results in increased abundance of Copper] (PMID 32278528)
- cupric chloride promotes the reaction [CLU protein binds to ATP7B protein] (PMID 21242307)
- CAT protein inhibits the reaction [[cupric chloride co-treated with di(2-picolyl)amine-3(bromoacetyl)coumarin] results in increased expression of BAX protein] (PMID 29803612)
- [cupric chloride co-treated with di(2-picolyl)amine-3(bromoacetyl)coumarin] results in increased expression of BAX protein (PMID 29803612)
- Ethanol inhibits the reaction [[cupric chloride co-treated with di(2-picolyl)amine-3(bromoacetyl)coumarin] results in increased expression of BAX protein] (PMID 29803612)
- Mannitol inhibits the reaction [[cupric chloride co-treated with di(2-picolyl)amine-3(bromoacetyl)coumarin] results in increased expression of BAX protein] (PMID 29803612)
- neocuproine inhibits the reaction [[cupric chloride co-treated with di(2-picolyl)amine-3(bromoacetyl)coumarin] results in increased expression of BAX protein] (PMID 29803612)
- [prolinedithiocarbamate analog co-treated with cupric chloride] results in increased expression of BAX protein (PMID 21035945)
- Thiourea inhibits the reaction [[cupric chloride co-treated with di(2-picolyl)amine-3(bromoacetyl)coumarin] results in increased expression of BAX protein] (PMID 29803612)
- [Disulfiram co-treated with cupric chloride] results in decreased expression of BCL2 protein (PMID 21911303)
- CAT protein inhibits the reaction [[cupric chloride co-treated with di(2-picolyl)amine-3(bromoacetyl)coumarin] results in increased activity of CASP3 protein] (PMID 29803612)
- [cupric chloride co-treated with di(2-picolyl)amine-3(bromoacetyl)coumarin] results in increased activity of CASP3 protein (PMID 29803612)
- Ethanol inhibits the reaction [[cupric chloride co-treated with di(2-picolyl)amine-3(bromoacetyl)coumarin] results in increased activity of CASP3 protein] (PMID 29803612)
- Mannitol inhibits the reaction [[cupric chloride co-treated with di(2-picolyl)amine-3(bromoacetyl)coumarin] results in increased activity of CASP3 protein] (PMID 29803612)
- neocuproine inhibits the reaction [[cupric chloride co-treated with di(2-picolyl)amine-3(bromoacetyl)coumarin] results in increased activity of CASP3 protein] (PMID 29803612)
- [prolinedithiocarbamate analog co-treated with cupric chloride] results in increased activity of CASP3 protein (PMID 21035945)
- Thiourea inhibits the reaction [[cupric chloride co-treated with di(2-picolyl)amine-3(bromoacetyl)coumarin] results in increased activity of CASP3 protein] (PMID 29803612)
- benzyloxycarbonyl-valyl-alanyl-aspartic acid analog inhibits the reaction [[prolinedithiocarbamate analog co-treated with cupric chloride] results in increased activity of CASP7 protein] (PMID 21035945)
- [prolinedithiocarbamate analog co-treated with cupric chloride] results in increased activity of CASP7 protein (PMID 21035945)
- Carnosine inhibits the reaction [cupric chloride results in decreased activity of CAT protein] (PMID 32745495)
- CAT protein inhibits the reaction [[cupric chloride co-treated with di(2-picolyl)amine-3(bromoacetyl)coumarin] results in increased expression of TP53 protein] (PMID 29803612)
- cupric chloride results in increased degradation of and results in decreased expression of CCS protein (PMID 16531609)
- 2-amino-4-(3,4-(methylenedioxy)benzylamino)-6-(3-methoxyphenyl)pyrimidine inhibits the reaction [[elesclomol co-treated with cupric chloride] results in decreased expression of CD274 mRNA] (PMID 39306268)
- 2-amino-4-(3,4-(methylenedioxy)benzylamino)-6-(3-methoxyphenyl)pyrimidine inhibits the reaction [[elesclomol co-treated with cupric chloride] results in decreased expression of CD274 protein] (PMID 39306268)
- [elesclomol co-treated with cupric chloride] results in decreased expression of CD274 mRNA (PMID 39306268)
- [elesclomol co-treated with cupric chloride] results in decreased expression of CD274 protein (PMID 39306268)
- COMMD1 protein results in decreased susceptibility to cupric chloride (PMID 17211630)
- cupric chloride promotes the reaction [COMMD1 protein binds to SOD1 protein] (PMID 24691167)
- CSTB protein binds to cupric chloride (PMID 16939620)
- 2-amino-4-(3,4-(methylenedioxy)benzylamino)-6-(3-methoxyphenyl)pyrimidine inhibits the reaction [[elesclomol co-treated with cupric chloride] results in decreased expression of CTNNB1 protein] (PMID 39306268)
- [elesclomol co-treated with cupric chloride] results in decreased expression of CTNNB1 protein (PMID 39306268)
- [CYP2B6 protein co-treated with cupric chloride co-treated with NADP] results in increased metabolism of 4-(N-methyl-N-nitrosamino)-1-(3-pyridyl)-1-butanone (PMID 32672941)
- [CYP2B6 protein co-treated with cupric chloride co-treated with NADP] results in increased metabolism of N'-nitrosonornicotine (PMID 32672941)
- [elesclomol co-treated with cupric chloride] results in decreased expression of DLAT protein (PMID 39306268)
- cupric chloride inhibits the reaction [Estradiol binds to ESR1 protein] (PMID 12746304)
- cupric chloride promotes the reaction [Estradiol results in decreased expression of ESR1 mRNA] (PMID 12746304)
- cupric chloride promotes the reaction [Estradiol results in decreased expression of ESR1 protein] (PMID 12746304)
- ESR1 protein affects the susceptibility to cupric chloride (PMID 12746304)
- Estradiol promotes the reaction [cupric chloride results in decreased expression of ESR1 mRNA] (PMID 12746304)
- Estradiol promotes the reaction [cupric chloride results in decreased expression of ESR1 protein] (PMID 12746304)
- [elesclomol co-treated with cupric chloride] results in decreased degradation of FDX1 protein (PMID 39306268)
- [amlexanox binds to FGF1 protein] inhibits the reaction [cupric chloride results in increased oxidation of FGF1 protein] (PMID 16300395)
- Carnosine inhibits the reaction [cupric chloride results in decreased activity of G6PD protein] (PMID 32745495)
- Carnosine inhibits the reaction [cupric chloride results in decreased activity of GSR protein] (PMID 32745495)
- Ascorbic Acid inhibits the reaction [cupric chloride results in decreased hydroxylation of HIF1A protein] (PMID 19074761)
- Ascorbic Acid inhibits the reaction [cupric chloride results in increased stability of HIF1A protein] (PMID 19074761)
- cupric chloride results in decreased hydroxylation of and results in decreased degradation of HIF1A protein (PMID 15741220)
- 2-amino-4-(3,4-(methylenedioxy)benzylamino)-6-(3-methoxyphenyl)pyrimidine inhibits the reaction [[elesclomol co-treated with cupric chloride] results in increased expression of IFNG protein] (PMID 39306268)
- [elesclomol co-treated with cupric chloride] results in increased expression of IFNG protein (PMID 39306268)
- cupric chloride inhibits the reaction [TNF protein results in increased secretion of IL6 protein] (PMID 23285694)
- [Disulfiram co-treated with cupric chloride co-treated with Doxorubicin] results in increased expression of and results in increased phosphorylation of JUN protein (PMID 21911303)
- Cysteine inhibits the reaction [cupric chloride results in decreased activity of KIF5A protein] (PMID 24853401)
- Dithiothreitol inhibits the reaction [cupric chloride results in decreased activity of KIF5A protein] (PMID 24853401)
- Egtazic Acid inhibits the reaction [cupric chloride results in decreased activity of KIF5A protein] (PMID 24853401)
- Aminopropionitrile inhibits the reaction [cupric chloride results in increased activity of LOX protein] (PMID 25044713)
- cupric chloride promotes the reaction [Disulfiram results in decreased expression of MCM2 mRNA] (PMID 19789329)
- cupric chloride promotes the reaction [Disulfiram results in decreased expression of MCM5 mRNA] (PMID 19789329)
- [Disulfiram co-treated with cupric chloride] affects the expression of and affects the activity of MGMT protein (PMID 24193513)
- cupric chloride promotes the reaction [Disulfiram results in increased expression of MT1B mRNA] (PMID 19789329)
- cupric chloride promotes the reaction [Disulfiram results in increased expression of MT1F mRNA] (PMID 19789329)
- cupric chloride promotes the reaction [Disulfiram results in increased expression of MT1G mRNA] (PMID 19789329)
- cupric chloride promotes the reaction [Disulfiram results in increased expression of MT1X mRNA] (PMID 19789329)
- cupric chloride promotes the reaction [Disulfiram results in increased expression of MT2A mRNA] (PMID 19789329)
- [Disulfiram co-treated with cupric chloride] results in increased cleavage of PARP1 protein (PMID 19789329)
- [prolinedithiocarbamate analog co-treated with cupric chloride] results in increased cleavage of PARP1 protein (PMID 21035945)
- cupric chloride promotes the reaction [Estradiol results in increased expression of PGR mRNA] (PMID 12746304)
- cupric chloride promotes the reaction [Estradiol results in increased expression of PGR protein] (PMID 12746304)
- Estradiol promotes the reaction [cupric chloride results in increased expression of PGR mRNA] (PMID 12746304)
- Estradiol promotes the reaction [cupric chloride results in increased expression of PGR protein] (PMID 12746304)
- Fulvestrant inhibits the reaction [cupric chloride results in increased expression of PGR mRNA] (PMID 12746304)
- Fulvestrant inhibits the reaction [cupric chloride results in increased expression of PGR protein] (PMID 12746304)
- [prolinedithiocarbamate analog co-treated with cupric chloride] results in increased expression of PMAIP1 protein (PMID 21035945)
- aspartyl-alanyl-histidyl-lysine inhibits the reaction [cupric chloride results in decreased activity of PROC protein] (PMID 11820775)
- cupric chloride binds to and results in decreased activity of PROC protein (PMID 11820775)
- cupric chloride promotes the reaction [Bezafibrate results in increased activity of SCO2 protein mutant form] (PMID 22515166)
- cupric chloride inhibits the reaction [SLC11A2 protein results in increased uptake of Iron] (PMID 12220667)
- SLC31A1 protein results in increased susceptibility to [cupric chloride results in increased abundance of Copper] (PMID 32278528)
- Carnosine inhibits the reaction [cupric chloride results in decreased activity of SOD1 protein] (PMID 32745495)
- Pyruvic Acid inhibits the reaction [SOD1 protein mutant form promotes the reaction [cupric chloride results in increased abundance of Peroxides]] (PMID 15812313)
- Pyruvic Acid inhibits the reaction [SOD1 protein mutant form results in increased susceptibility to cupric chloride] (PMID 15812313)
- SOD1 protein mutant form promotes the reaction [cupric chloride results in increased abundance of Peroxides] (PMID 15812313)
- SOD1 protein mutant form results in increased susceptibility to cupric chloride (PMID 15812313)
- cupric chloride inhibits the reaction [Paraquat affects the localization of TARDBP protein] (PMID 22879928)
- 2-amino-4-(3,4-(methylenedioxy)benzylamino)-6-(3-methoxyphenyl)pyrimidine inhibits the reaction [[elesclomol co-treated with cupric chloride] results in decreased expression of TCF4 protein] (PMID 39306268)
- [elesclomol co-treated with cupric chloride] results in decreased expression of TCF4 protein (PMID 39306268)
- 2-amino-4-(3,4-(methylenedioxy)benzylamino)-6-(3-methoxyphenyl)pyrimidine inhibits the reaction [[elesclomol co-treated with cupric chloride] results in increased expression of TNF protein] (PMID 39306268)
- [elesclomol co-treated with cupric chloride] results in increased expression of TNF protein (PMID 39306268)
- [cupric chloride co-treated with di(2-picolyl)amine-3(bromoacetyl)coumarin] results in increased expression of TP53 protein (PMID 29803612)
- Ethanol inhibits the reaction [[cupric chloride co-treated with di(2-picolyl)amine-3(bromoacetyl)coumarin] results in increased expression of TP53 protein] (PMID 29803612)
- Mannitol inhibits the reaction [[cupric chloride co-treated with di(2-picolyl)amine-3(bromoacetyl)coumarin] results in increased expression of TP53 protein] (PMID 29803612)
- neocuproine inhibits the reaction [[cupric chloride co-treated with di(2-picolyl)amine-3(bromoacetyl)coumarin] results in increased expression of TP53 protein] (PMID 29803612)
- Thiourea inhibits the reaction [[cupric chloride co-treated with di(2-picolyl)amine-3(bromoacetyl)coumarin] results in increased expression of TP53 protein] (PMID 29803612)
- cupric chloride promotes the reaction [Dimethyldithiocarbamate results in decreased activity of and results in decreased ubiquitination of UBA1 protein] (PMID 25714994)
- cupric chloride results in decreased activity of and results in decreased ubiquitination of UBA1 protein (PMID 25714994)

Effects on cell and tissue processes:
- Carnosine inhibits the reaction [[cupric chloride results in increased negative regulation of phosphatase activity] which results in decreased acid phosphatase activity], in Erythrocytes (PMID 32745495)
- [cupric chloride results in increased negative regulation of phosphatase activity] which results in decreased acid phosphatase activity, in Erythrocytes (PMID 32745495)
- Carnosine inhibits the reaction [[cupric chloride results in increased positive regulation of hydrolase activity] which results in increased AMP deaminase activity], in Erythrocytes (PMID 32745495)
- [cupric chloride results in increased positive regulation of hydrolase activity] which results in increased AMP deaminase activity, in Erythrocytes (PMID 32745495)
- CAT protein inhibits the reaction [[cupric chloride co-treated with di(2-picolyl)amine-3(bromoacetyl)coumarin] results in increased apoptotic DNA fragmentation], in Lymphocytes (PMID 29803612)
- [cupric chloride co-treated with di(2-picolyl)amine-3(bromoacetyl)coumarin] affects apoptotic DNA fragmentation, in Lymphocytes (PMID 29803612)
- Ethanol inhibits the reaction [[cupric chloride co-treated with di(2-picolyl)amine-3(bromoacetyl)coumarin] results in increased apoptotic DNA fragmentation], in Lymphocytes (PMID 29803612)
- Mannitol inhibits the reaction [[cupric chloride co-treated with di(2-picolyl)amine-3(bromoacetyl)coumarin] results in increased apoptotic DNA fragmentation], in Lymphocytes (PMID 29803612)
- neocuproine inhibits the reaction [[cupric chloride co-treated with di(2-picolyl)amine-3(bromoacetyl)coumarin] results in increased apoptotic DNA fragmentation], in Lymphocytes (PMID 29803612)
- Thiourea inhibits the reaction [[cupric chloride co-treated with di(2-picolyl)amine-3(bromoacetyl)coumarin] results in increased apoptotic DNA fragmentation], in Lymphocytes (PMID 29803612)
- benzyloxycarbonyl-valyl-alanyl-aspartic acid analog inhibits the reaction [[prolinedithiocarbamate analog co-treated with cupric chloride] results in increased apoptotic process], in Breast, Cell Line, Tumor (PMID 21035945)
- CAT protein inhibits the reaction [[cupric chloride co-treated with di(2-picolyl)amine-3(bromoacetyl)coumarin] results in increased apoptotic process], in Lymphocytes (PMID 29803612)
- [cupric chloride co-treated with di(2-picolyl)amine-3(bromoacetyl)coumarin] results in increased apoptotic process, in Lymphocytes (PMID 29803612)
- [Disulfiram co-treated with cupric chloride co-treated with Doxorubicin] results in increased apoptotic process, in HL-60 Cells (PMID 21911303)
- Ethanol inhibits the reaction [[cupric chloride co-treated with di(2-picolyl)amine-3(bromoacetyl)coumarin] results in increased apoptotic process], in Lymphocytes (PMID 29803612)
- Mannitol inhibits the reaction [[cupric chloride co-treated with di(2-picolyl)amine-3(bromoacetyl)coumarin] results in increased apoptotic process], in Lymphocytes (PMID 29803612)
- neocuproine inhibits the reaction [[cupric chloride co-treated with di(2-picolyl)amine-3(bromoacetyl)coumarin] results in increased apoptotic process], in Lymphocytes (PMID 29803612)
- [prolinedithiocarbamate analog co-treated with cupric chloride] results in increased apoptotic process, in Breast, Cell Line, Tumor (PMID 21035945)
- pyrazolanthrone inhibits the reaction [[Disulfiram co-treated with cupric chloride co-treated with Doxorubicin] results in increased apoptotic process], in HL-60 Cells (PMID 21911303)
- Thiourea inhibits the reaction [[cupric chloride co-treated with di(2-picolyl)amine-3(bromoacetyl)coumarin] results in increased apoptotic process], in Lymphocytes (PMID 29803612)
- bathocuproine sulfonate inhibits the reaction [cupric chloride promotes the reaction [pyrrolidine dithiocarbamic acid results in increased cell death]], in Lung, Cell Line, Tumor (PMID 25070243)
- cupric chloride inhibits the reaction [Paraquat results in increased cell death], in Bone Marrow, Cell Line, Tumor (PMID 22879928)
- cupric chloride promotes the reaction [pyrrolidine dithiocarbamic acid results in increased cell death], in Lung, Cell Line, Tumor (PMID 25070243)
- cupric chloride results in increased cell death, in Gingiva, Fibroblasts, Cells, Cultured (PMID 22770624)
- Aminopropionitrile inhibits the reaction [cupric chloride results in increased cell migration], in Human Umbilical Vein Endothelial Cells (PMID 25044713)
- cupric chloride results in increased cell migration, in Human Umbilical Vein Endothelial Cells (PMID 25044713)
- bathocuproine sulfonate inhibits the reaction [cupric chloride promotes the reaction [pyrrolidine dithiocarbamic acid results in decreased cell population proliferation]], in Lung, Cell Line, Tumor (PMID 25070243)
- CAT protein inhibits the reaction [[cupric chloride co-treated with di(2-picolyl)amine-3(bromoacetyl)coumarin] results in decreased cell population proliferation], in MCF-7 Cells (PMID 29803612)
- CAT protein inhibits the reaction [[cupric chloride co-treated with di(2-picolyl)amine-3(bromoacetyl)coumarin] results in decreased cell population proliferation], in HCT116 Cells (PMID 29803612)
- CAT protein inhibits the reaction [[cupric chloride co-treated with di(2-picolyl)amine-3(bromoacetyl)coumarin] results in decreased cell population proliferation], in Lymphocytes (PMID 29803612)
- [cupric chloride co-treated with di(2-picolyl)amine-3(bromoacetyl)coumarin] results in decreased cell population proliferation, in MCF-7 Cells (PMID 29803612)
- [cupric chloride co-treated with di(2-picolyl)amine-3(bromoacetyl)coumarin] results in decreased cell population proliferation, in HCT116 Cells (PMID 29803612)
